MNXR120426: reaction in the MetaNetX namespace

Reaction: UDP + isovitexin 7-O-galactoside = UDP-alpha-D-galactose + isovitexin
Mass and charge balanced.
EC numbers: 2.4.1

The same reaction in each source database:
- MetaCyc RXN-16840: isovitexin + UDP-alpha-D-galactose => isovitexin 7-O-galactoside + UDP
- ModelSEED rxn46110: Isovitexin + UDP-D-galactopyranose = UDP + isovitexin 7-O-galactoside
